LPS lipid A biosynthesis in Escherichia coli O7:K1 (strain IAI39 / ExPEC)

Class: Bacterial outer membrane biogenesis

Member: Bifunctional protein GlmU, gene glmU (ECIAI39_4334), UniProt B7NR32, EC 2.7.7.23, 2.3.1.157
  alpha-D-glucosamine 1-phosphate + acetyl-CoA = N-acetyl-alpha-D-glucosamine 1-phosphate + CoA + H(+) [RHEA:13725]
  N-acetyl-alpha-D-glucosamine 1-phosphate + UTP + H(+) = UDP-N-acetyl-alpha-D-glucosamine + diphosphate [RHEA:13509]
  Cofactors: Mg(2+)
  Location: Cytoplasm
  Function: Catalyzes the last two sequential reactions in the de novo biosynthetic pathway for UDP-N-acetylglucosamine (UDP-GlcNAc). The C-terminal domain catalyzes the transfer of acetyl group from acetyl coenzyme A to glucosamine-1-phosphate (GlcN-1-P) to produce N-acetylglucosamine-1-phosphate (GlcNAc-1-P), which is converted into UDP-GlcNAc by the transfer of uridine 5-monophosphate (from uridine 5-triphosphate), a reaction catalyzed by the N-terminal domain.
  Evidence for the pathway: by sequence model
